FUT1 (Homo sapiens): relations recorded in HumanCyc
These relations were computed from reaction records, so a cited paper may support only one of the underlying steps.

FUT1 catalyses a step that follows the step catalysed by FPGT [PMID 2118655, 18685093].